Reaction: 1D-myo-inositol 1,3,4,5,6-pentakisphosphate + H(+) + phosphate = a diphospho-1D-myo-inositol tetrakisphosphate + H2O
Mass and charge balanced.

The same reaction in each source database:
- MetaCyc: a diphospho-1D-myo-inositol tetrakisphosphate + H2O => D-myo-inositol 1,3,4,5,6-pentakisphosphate + phosphate + H+

Names: diphosphoinositol-polyphosphate diphosphatase
EC numbers: 3.6.1.52 (diphosphoinositol-polyphosphate diphosphatase)
Source identifiers: MetaCyc RXN-10963
MetaNetX MNXR196578
